Reaction: AH2 + 3-methylquinolin-2(1H)-one = A + 3-methylquinoline + H2O
Not balanced or not checked.
Compounds:
- AH2 (MNXM1105763; chebi:17499), H4*, charge 0, SMILES [H][*]([H])([H])[H]
- 3-methylquinolin-2(1H)-one (MNXM5528; chebi:20114), C10H9NO, charge 0, SMILES CC1=CC2=CC=CC=C2NC1=O
- A (MNXM35; chebi:13193), H4*, charge 0, SMILES [H][*]([H])([H])[H]
- 3-methylquinoline (MNXM6095; chebi:20140), C10H9N, charge 0, SMILES CC1=CC2=CC=CC=C2N=C1
- H2O (WATER; mnx:WATER), H2O, charge 0, SMILES [H]O[H]

The same reaction in each source database:
- Rhea: 3-methylquinoline + A + H2O = 3-methylquinolin-2(1H)-one + AH2

Names: quinoline 2-oxidoreductase
EC numbers: 1.3.99.17 (quinoline 2-oxidoreductase)
Source identifiers: Rhea 25928
MetaNetX MNXR166439
